2,3,3',4,4'-pentachlorobiphenyl
Rattus norvegicus, Comparative Toxicogenomics Database, MeSH C067940

2,3,3',4,4'-pentachlorobiphenyl results in increased activity of protein:
- Ahr (PMID 25654323)
- Cyp1a1 (PMID 18493746)

2,3,3',4,4'-pentachlorobiphenyl results in increased expression of mRNA:
- Cyp1a1, Cyp1b1 (PMID 25654323)

2,3,3',4,4'-pentachlorobiphenyl results in increased expression of protein:
- Cyp1a1 (PMID 25654323)

2,3,3',4,4'-pentachlorobiphenyl results in decreased activity of protein:
- Cyp1a2 (PMID 15659567)

Interactions in context:
- 2,3,3',4,4'-pentachlorobiphenyl binds to and results in increased activity of AHR protein (PMID 12850102)
- 2,3,3',4,4'-pentachlorobiphenyl inhibits the reaction [Tetrachlorodibenzodioxin results in increased activity of CYP1A1 protein] (PMID 18493746)
- CYP2B1 protein results in increased susceptibility to 2,3,3',4,4'-pentachlorobiphenyl (PMID 10640525)
